Relations of Homo sapiens MIR3689F in Comparative Toxicogenomics Database, through Pathway Commons

MIR3689F is affected by chromium(6+) [PMID 35101437]; methylisothiazolinone [PMID 31629900].